Text mining of the figure suggests these Homo sapiens genes: BRD1, PMP22, WDTC1, MFAP1, TRIT1, DHCR7, ETFA

Caption: All three plant growth regulators are known to affect more than one pathway. (a) Brassinosteroid, (b) gibberellin, (c) cytokinin, and (d) ABA metabolic pathways. Metabolites are indicated in black text and enzymes by black arrows with respective names in gray text. Functionally characterized enzymes in maize are indicated in parentheses. Previously identified enzymes inhibited by PCZ (yellow), PAC (purple), and UCZ (green) are indicated by colored ovals
Paper: Phytohormone inhibitor treatments phenocopy brassinosteroid–gibberellin dwarf mutant interactions in maize. Norman B. Best, et al. Plant Direct. 2017 Jul;1(2):10.1002/pld3.9. PMC6508556, F2
Pathway figure: All three plant growth regulators are known to affect more than one pathway
